Automatic matches of the figure's words to Homo sapiens gene names (unchecked): TLR4, HMGB1, TRAF6, CDK9, IRF6, MYD88, IRAK1, NFKB1

Caption: Toll-like receptor 4 signaling pathway
Paper: The immune response to surgery and infection. Aleksandra M. Dąbrowska, et al. Cent Eur J Immunol. 2014;39(4):532-537. PMC4439968, Fig. 1
Pathway figure: Toll-like receptor 4 signaling pathway
